Organism: Homo sapiens (Human)

Member: Deoxyhypusine synthase, gene DHPS, UniProt P49366, EC 2.5.1.46
  [eIF5A protein]-L-lysine + spermidine = [eIF5A protein]-deoxyhypusine + propane-1,3-diamine [RHEA:33299] PMID:30661771
  Cofactors: NAD(+)
  Evidence for the pathway: experimental (PMID:30661771)
Member: Deoxyhypusine hydroxylase, gene DOHH, UniProt Q9BU89, EC 1.14.99.29
  [eIF5A protein]-deoxyhypusine + AH2 + O2 = [eIF5A protein]-hypusine + A + H2O [RHEA:14101] PMID:16371467, PMID:16533814, PMID:19706422
  Cofactors: Fe(2+)
  Evidence for the pathway: experimental (PMID:16371467, PMID:16533814, PMID:19706422)

Pathway: eIF5A hypusination (protein modification) in Homo sapiens (Human).
